Automatic matches of the figure's words to Homo sapiens gene names (unchecked): DLL4, DLL1, DLL3, JAG2, JAG1, NOTCH4, NOTCH1, NOTCH3, NOTCH2, FBXW7, GSK3B, HES1, HEY1, MYC, CCND1, BCL2, CCR7

Caption: A visual description of the signaling cascade is shown for the signal-receiving cell (i.e. the cell expressing the Notch receptor). Pathway inhibitors used include antibodies against NOTCH receptors and DLL ligands, γ-secretase complex inhibitors (GSI), and small peptides inhibiting formation of the transcriptional complex. Antibody-based treatments are shown in purple, GSI compounds in pink, peptide-based drugs in red. Potential epigenetic inhibitors (in green) can include BRD inhibitors like JQ1. HDAC: histone deacetylase, ICN1: intracellular part of NOTCH1, LSD1: lysine specific demethylase 1, SMRT: Silencing-Mediator for Retinoid/Thyroid hormone receptors, GSK3β: glycogen synthase kinase 3 beta, DNMAML1: dominant negative MAML1.
Paper: From Fly Wings to Targeted Cancer Therapies: A Centennial for Notch Signaling. Panagiotis Ntziachristos, et al. Cancer Cell. ;25(3):318-334. PMC4040351, Figure 2
Pathway figure: From Fly Wings to Targeted Cancer Therapies: A Centennial for Notch Signaling
